HMGA2
Organism: Homo sapiens
Identifier: P52926
Protein name: High mobility group protein HMGI-C

Regulation collected from pathway and interaction resources:
1. CDK1 (Cyclin-dependent kinase 1) inhibits HMGA2 [HPRD, HPRD-phos, PhosphoPoint, PhosphoSite, SIGNOR, iPTMnet, phosphoELM; PMID 10636877, 18707149, 19413330, 19664994]
2. ATM (Serine-protein kinase ATM) activates HMGA2 [SPIKE; PMID 21339738]
3. CSNK2A1 (Casein kinase II subunit alpha) acts on HMGA2 [HPRD, PhosphoPoint; PMID 11034995]
4. CSNK2A2 (Casein kinase II subunit alpha') acts on HMGA2 [HPRD, PhosphoPoint; PMID 11034995]
5. SP1 (Transcription factor Sp1) induces transcription of HMGA2 [ExTRI, FANTOM4, GEREDB, NTNU.Curated, RegNetwork, TRED, TRRUST, DoRothEA confidence A; PMID 10471823, 10558886, 11802722]
6. SP3 (Transcription factor Sp3) induces transcription of HMGA2 [ExTRI, FANTOM4, NTNU.Curated, RegNetwork, TRED, TRRUST, DoRothEA confidence A; PMID 10471823, 11802722, 12799440]
7. AR (Androgen receptor) regulates transcription of HMGA2 [HTRIdb; PMID 20610535]
8. BRCA1 (Breast cancer type 1 susceptibility protein) represses transcription of HMGA2 [TRRUST; PMID 20007691]
9. E2F4 (Transcription factor E2F4) regulates transcription of HMGA2 [HTRIdb; PMID 17531812]
10. MYCN (N-myc proto-oncogene protein) induces transcription of HMGA2 [HTRI, HTRIdb, DoRothEA confidence D; PMID 16093321]
11. NKX2-1 (Homeobox protein Nkx-2.1) induces transcription of HMGA2 [ExTRI, NTNU.Curated; PMID 23625920]
12. STAT3 (Signal transducer and activator of transcription 3) induces transcription of HMGA2 [Pavlidis2021; PMID 23295773]
13. TTF1 (Transcription termination factor 1) induces transcription of HMGA2 [ExTRI, NTNU.Curated; PMID 23625920]
14. ZNF350 (Zinc finger protein 350) represses transcription of HMGA2 [ExTRI, TRRUST, DoRothEA confidence D; PMID 20007691]
15. ZNF382 (Zinc finger protein 382) represses transcription of HMGA2 [HOCOMOCO, TRRUST, DoRothEA confidence A; PMID 20682794]
16. hsa-let-7a targets the mRNA of HMGA2 [miR2Disease, miRTarBase, miRecords, ncRDeathDB; PMID 17322030, 17600087, 18083101, 18413822, 19179606, 22139073, 24617339, 25884389, 17554199]
17. hsa-miR-204-5p targets the mRNA of HMGA2 [miRTarBase, miRecords; PMID 26406941, 27095441, 31513636, 35428261, 20369013]
18. hsa-miR-26a-5p targets the mRNA of HMGA2 [miR2Disease, miRTarBase; PMID 17563749, 22139073, 24682444, 24853416, 26492332]
19. hsa-let-7c-5p targets the mRNA of HMGA2 [miR2Disease, miRTarBase, miRecords; PMID 17243163, 17600087, 18403645, 21224353]
20. hsa-let-7d targets the mRNA of HMGA2 [miR2Disease, miRTarBase; PMID 17600087, 17957144, 20395557, 23318420]
21. hsa-let-7g targets the mRNA of HMGA2 [miR2Disease, miRTarBase, miRecords; PMID 17600087, 18308936, 18413726, 23318420]
22. hsa-let-7b-5p targets the mRNA of HMGA2 [miR2Disease, miRTarBase, miRecords; PMID 17437991, 23318420, 23482325]
23. hsa-miR-33b targets the mRNA of HMGA2 [miRTarBase; PMID 25868853, 26830228, 28436711]
24. hsa-miR-98 targets the mRNA of HMGA2 [miR2Disease, miRTarBase, miRecords; PMID 17222355, 24392454, 31670857]
25. hsa-let-7c-3p targets the mRNA of HMGA2 [miR2Disease, miRecords; PMID 17600087, 18403645]
26. hsa-let-7a-2* targets the mRNA of HMGA2 [ncRDeathDB; PMID 17554199]
27. hsa-let-7a-3p targets the mRNA of HMGA2 [ncRDeathDB; PMID 17554199]
28. hsa-let-7e-5p targets the mRNA of HMGA2 [miR2Disease, miRTarBase, miRecords; PMID 17437991]
29. hsa-miR-103a-3p targets the mRNA of HMGA2 [miRTarBase; PMID 35466471]
30. hsa-miR-125b targets the mRNA of HMGA2 [miR2Disease, miRTarBase; PMID 17563749]
31. hsa-miR-143* targets the mRNA of HMGA2 [miRTarBase; PMID 32623445]
32. hsa-miR-145 targets the mRNA of HMGA2 [miRTarBase, ncRDeathDB; PMID 25444913]
33. hsa-miR-145-3p targets the mRNA of HMGA2 [ncRDeathDB; PMID 25444913]
34. hsa-miR-149* targets the mRNA of HMGA2 [miRTarBase; PMID 33257506]
35. hsa-miR-154 targets the mRNA of HMGA2 [miRTarBase; PMID 23591597]
36. hsa-miR-15a-5p targets the mRNA of HMGA2 [miRTarBase; PMID 22139073]
37. hsa-miR-16 targets the mRNA of HMGA2 [miRTarBase; PMID 22139073]
38. hsa-miR-185 targets the mRNA of HMGA2 [miRecords; PMID 19688090]
39. hsa-miR-196a-5p targets the mRNA of HMGA2 [miRTarBase; PMID 22139073]
40. hsa-miR-206 targets the mRNA of HMGA2 [miRTarBase; PMID 38112616]
41. hsa-miR-23b-3p targets the mRNA of HMGA2 [miRTarBase; PMID 24681352]
42. hsa-miR-29b targets the mRNA of HMGA2 [miRTarBase; PMID 21224353]
43. hsa-miR-33a-5p targets the mRNA of HMGA2 [miRTarBase; PMID 23625920]
44. hsa-miR-376b-3p targets the mRNA of HMGA2 [miRTarBase; PMID 31899875]
45. hsa-miR-543 targets the mRNA of HMGA2 [miRTarBase; PMID 26968810]
46. hsa-miR-578 targets the mRNA of HMGA2 [miRTarBase; PMID 34236145]
47. Phosphorylation at Ser44 by CDK1 [HPRD, KEA, PhosphoSite, SIGNOR, phosphoELM; PMID 10636877, 18707149, 19413330, 19664994]
48. Phosphorylation at Ser59 by CDK1 [HPRD, KEA, SIGNOR, phosphoELM; PMID 10636877]
49. Binding partners, no direction known: NFKB1 [HPRD, InnateDB, Lit-BM-17; PMID 12693954]; NPM1 [HINT, Lit-BM-17; PMID 16293633, 18850631]; PRMT6 [Lit-BM-17, SPIKE; PMID 16293633, 17145710]; RELA [HPRD, InnateDB; PMID 12693954]; XRCC6 [HINT, Lit-BM-17; PMID 18850631, 33961781]

Intercellular roles and location: intracellular